A drug

## Properties
* Component: Sodium chloraide, Potassium chloride, Calcium chloride hydrate

## Efficacy
* Replenisher (fluid), Replenisher (electrolyte)

The drug described above: Ringer's injection (USP)
KEGG drug D05329
Also called: Ringer's solution (JP18)

## Classification
* Therapeutic category of drugs in Japan > 3  Agents affecting metabolism > 33  Blood and body fluid agents > 331  Blood substitutes > 3319  Others
* Drugs listed in the Japanese Pharmacopoeia > Chemicals

## Comment
* Therapeutic category: 3319
* Product: D05329<JP/US>

## Cross-references
* CAS: 8026-10-6
* PubChem: 17398282
